A pathway in Drosophila melanogaster.

Steps of the pathway (the order is not curated; it follows the arrows of the diagram):
1. Nup98-96 leads to bip1 (dashed line)
2. Nup98-96 leads to Pvr
3. bip1 -- RpS8
4. bip1 leads to Pvr
5. Pvr leads to Stat92E
6. Stat92E leads to Adgf-A
7. Adgf-A leads to Progenitor maintenance
8. Posterior signaling center leads to Hedgehog (hh)
9. Hedgehog (hh) leads to Progenitor maintenance

Gene products (7): RpS8, bip1, Nup98-96, Pvr, hh, Adgf-A, Stat92E

Pathway name: Equilibrium signaling of differentiated cells
Drosophila melanogaster pathway, WikiPathways WP3653
Classified as: signaling pathway; regulatory pathway

Equilibrium signalling pathway for maintenance of progenitor cells in the lymph gland which is also affected by hedgehog protein niche signaling. Nup98 and Bip1 proteins both necessary for Pvr gene expression. Pvr/STAT92E complex activates Adgf-A to break down adenosine. Break down allows for proper maintenance of progenitor cells in equilibrium signalling. Niche signalling includes the expression of hedgehog by posterior signaling center also promoting progenitor maintenance. This pathway is based on figure 7 from Mondal et al.

Diagram labels: Differentiating cells; Equilibrium signaling; Niche signaling
References:
- Mondal BC et al. (2014) Pvr expression regulators in equilibrium signal control and maintenance of Drosophila blood progenitors. Elife. PMID 25201876